Organism: Lactococcus lactis subsp. cremoris (strain MG1363)

Sub-pathway: L-serine from 3-phospho-D-glycerate
Step 2 of 3: Phosphoserine aminotransferase, gene serC (llmg_0565), UniProt A2RIS2, EC 2.6.1.52
  O-phospho-L-serine + 2-oxoglutarate = 3-phosphooxypyruvate + L-glutamate [RHEA:14329]
  4-(phosphooxy)-L-threonine + 2-oxoglutarate = (R)-3-hydroxy-2-oxo-4-phosphooxybutanoate + L-glutamate [RHEA:16573]
  Cofactors: pyridoxal 5'-phosphate
  Location: Cytoplasm
  Function: Catalyzes the reversible conversion of 3-phosphohydroxypyruvate to phosphoserine and of 3-hydroxy-2-oxo-4-phosphonooxybutanoate to phosphohydroxythreonine.
  Evidence for the pathway: by sequence model

Pathway: L-serine biosynthesis (amino-acid biosynthesis) in Lactococcus lactis subsp. cremoris (strain MG1363).
